MNXR132581: trypanothione synthase

Reaction: Enzyme-ATP-Spermidine complex = Enzyme-Spermidine complex + ATP
Not balanced or not checked.
Compounds:
- Enzyme-ATP-Spermidine complex (MNXM163803; sabiorkM:29808)
- Enzyme-Spermidine complex (MNXM163806; sabiorkM:29797)
- ATP (MNXM3; chebi:30616), C10H12N5O13P3, charge -4, SMILES NC1=NC=NC2=C1N=CN2[C@@H]1O[C@H](COP(=O)([O-])OP(=O)([O-])OP(=O)([O-])[O-])[C@@H](O)[C@H]1O
EC numbers: 6.3.1.9 (trypanothione synthase)

The same reaction in each source database:
- SABIO-RK 14053: ATP + Enzyme-Spermidine complex = Enzyme-ATP-Spermidine complex
